Automatic matches of the figure's words to Homo sapiens gene names (unchecked): AR, EGF, PTEN, STAT3

Caption: Androgen receptor (AR) signaling in prostate cancer. (a) Schematic representation of the AR gene, highlighting some major AR mutations and their exon localization. (b) Schematic representation of AR protein structure with indication of its functional domains. (c) AR-mediated signaling pathway. The androgen-receptor (AR) signaling pathway begins with the translocation of the testosterone to the cytoplasm, where it can be converted to dihydrotestosterone (DHT) and then promote the receptor dimerization and its further migration to the nucleus. A variety of signals, including PTEN-dependent downregulation, can also merge to AR stabilization and further activation (as indicated).
Paper: Dissecting Major Signaling Pathways throughout the Development of Prostate Cancer. Henrique B. da Silva, et al. Prostate Cancer. 2013;2013:920612. PMC3657461, F1
Pathway figure: Androgen receptor (AR) signaling in prostate cancer
